Reaction: alpha-maltoheptaose (MNXM1104130) = maltooligosyltrehalose (MNXM727355)
Not balanced or not checked.

The same reaction in each source database:
- ModelSEED: Maltoheptaose = maltooligosyltrehalose

Names: maltooligosyltrehalose synthase; MOTS

Source identifiers: ModelSEED rxn10815
MetaNetX MNXR145685
